Relations of Homo sapiens PNPLA2 in Comparative Toxicogenomics Database, through Pathway Commons
This database curates links between chemicals and genes. Its gene-to-gene pairs are inferred by rule, often only because both genes are linked to the same chemical, so the cited papers may not show a direct effect.

PNPLA2 changes the state of AKT1.
PNPLA2 has its expression controlled by BMAL1 [PMID 36805544]; INS [PMID 28628672].
PNPLA2 is affected by (-)-epigallocatechin 3-gallate [PMID 22079256]; 1,3-dichloropropan-2-ol [PMID 36805544]; 17beta-estradiol [PMID 22574217]; 3-isobutyl-1-methyl-7H-xanthine [PMID 28628672]; 4,4'-sulfonyldiphenol [PMID 34186270]; Bisphenol B [PMID 34186270]; FR900359 [PMID 37730182]; Glucose [PMID 24802182]; Licochalcone B [PMID 33647349]; N(alpha)-methyl-L-tryptophan [PMID 31054353]; Resveratrol [PMID 23557933]; aristolochic acid A [PMID 33212167]; atrazine [PMID 22378314]; benzo[a]pyrene [PMID 20106945, 23735875, 27901495]; benzo[a]pyrene diol epoxide I [PMID 19150397]; bisphenol A [PMID 34186270]; bisphenol F [PMID 34186270]; caryophyllene [PMID 27234712]; cobalt dichloride [PMID 22917661]; cortisol [PMID 30776459]; dexamethasone [PMID 22733784, 25047013, 28292967, 28628672]; gold molecular entity [PMID 34973136]; indometacin [PMID 28628672]; naphthoquinone [PMID 23811387]; ozone [PMID 35430440].
PNPLA2 is affected by pirinixic acid [PMID 36805544]; potassium chromate [PMID 22079256]; silicon dioxide [PMID 25895662]; sodium arsenite [PMID 29361514, 34032870, 37956786]; urethane [PMID 28818685]; valproic acid [PMID 29154799].
PNPLA2 is in a complex with ABHD5.